SCFD1
Organism: Homo sapiens

Complexes listed under this subunit:
1. Golgi transport complex: COG7, GOLGA3, COG2, COG1, SCFD1, COG3, COG8, COG4, COG5, COG6 [Compleat; PMID 9792665, 7962052, 8315394, 11980916, 11703943, 15047703, 11292827]